One subsystem of Curated model of A. baumannii ATCC 19606 (BioModels MODEL2406250008), a genome-scale metabolic model of Acinetobacter baumannii ATCC 19606 = CIP 70.34 = JCM 6841: 1 reaction and 1 gene.

- 2 Reduced rubredoxin + NADP+ + H+ ⇌ 2 Oxidized rubredoxin + NADPH in the cytoplasm. Reduced rubredoxin:NADP+ oxidoreductase (EC 1.18.1.4), encoded by PROKKA_00213.

Subsystem: Fatty acid degradation ///